Schematic representation of the three candidate genes and the four tag SNPs selected for this study in the IL-23 signalling pathway (SNPs rs3212227 and rs6887695 in IL-12B, SNP rs7857730 in JAK2, and SNP rs2293152 in STAT3)
Ankylosing spondylitis: analysis of gene-gene interactions between IL-12β, JAK2, and STAT3 in Han Chinese and Algerian cohorts. Ahlem Saadi, et al. Cent Eur J Immunol. 2019;44(1):65-74. PMC6526582, F1

Schematic representation of the three candidate genes and the four tag SNPs selected for this study in the IL-23 signalling pathway (SNPs rs3212227 and rs6887695 in IL-12β, SNP rs7857730 in JAK2, and SNP rs2293152 in STAT3)

Text mining of the figure suggests these Homo sapiens genes: IL12RB1, JAK2, TYK2, STAT3
